Relations of Homo sapiens OBSCN in Comparative Toxicogenomics Database, through Pathway Commons
Gene-to-gene relations here were derived automatically, often by joining two papers through a shared chemical. They need not mean that one gene acts on the other.

OBSCN has its state changed by AQP7 [PMID 11972053, 32406909]; AQP9 [PMID 11972053, 19341753, 32406909]; AS3MT [PMID 28537708, 32406909]; CTSL [PMID 23968587, 32406909]; GSTO1 [PMID 16930657, 32406909]; PNP [PMID 12928150, 19248796, 32406909]; SLCO1B1 [PMID 16479312, 32406909].
OBSCN is affected by 2,2',4,4'-Tetrabromodiphenyl ether [PMID 31675489]; 2,4,6-tribromophenol [PMID 31675489]; 2,4-dibromophenyl 2,4,6-tribromophenyl ether [PMID 31675489]; 3,3',5,5'-tetrabromobisphenol A [PMID 31675489]; Aflatoxin B2 alpha [PMID 30157460]; Arsenic [PMID 25304211]; BKM120 [PMID 36139627]; N(alpha)-methyl-L-tryptophan [PMID 31054353]; acrylamide [PMID 32763439]; aflatoxin B1 [PMID 30157460]; aristolochic acid A [PMID 33212167]; arsenite(3-) [PMID 32406909]; benzo[a]pyrene [PMID 27901495, 30157460]; benzo[e]pyrene [PMID 30157460]; bis(2-ethylhexyl) phthalate [PMID 31163220]; bisphenol A [PMID 31601247, 31675489, 37567409]; bortezomib [PMID 20977926]; calcitriol [PMID 26485663]; cyclosporin A [PMID 27989131]; decabromodiphenyl ether [PMID 31675489]; disodium selenite [PMID 18175754]; doxorubicin [PMID 29803840]; fulvestrant [PMID 31601247]; hydralazine [PMID 17183730]; ivermectin [PMID 32959892].
OBSCN is affected by methapyrilene [PMID 30157460]; silicon dioxide [PMID 25895662, 34973136]; sotorasib [PMID 36139627]; tebuconazole [PMID 30458266]; testosterone [PMID 33359661]; titanium dioxide [PMID 23557971, 34973136]; trametinib [PMID 36139627]; valproic acid [PMID 17183730, 29154799].
OBSCN is in a complex with G3BP1.